SynGO synapse annotation of Rpl23
Organism: Mus musculus
Type: Gene Ontology causal activity model
Rationale: Suppl. Table S1 row 3379. Experimental description: "In-depth protein profiling of the postsynaptic density from mouse hippocampus using data-independent acquisition proteomics."

Annotated activities:
1. activity of Rpl23 [PMID 25211037]
   occurs in: synapse (part of hippocampal formation) [PMID 25211037]

Gene products: Rpl23